Organism: Homo sapiens

Receptors in cell-cell communication lists:
1. CFTR (Cystic fibrosis transmembrane conductance regulator): listed by Baccin 2019 (via LIANA), CellTalkDB, Cellinker (via LIANA), EMBRACE (via LIANA), LRdb, OmniPath ligrecextra, Ramilowski 2015, connectomeDB2020, iTALK; secreted ligand; literature supported; PMID 9843494, 10982807, 29924966
2. FGFR3 (Fibroblast growth factor receptor 3): listed by CellTalkDB, Cellinker (via LIANA), EMBRACE (via LIANA), LRdb, OmniPath ligrecextra, Ramilowski 2015, connectomeDB2020, iTALK; secreted ligand; literature supported; PMID 21487019
3. EGFR (Epidermal growth factor receptor): listed by CellTalkDB, EMBRACE (via LIANA), LRdb, OmniPath ligrecextra, Ramilowski 2015, connectomeDB2020, iTALK; secreted ligand; literature supported; PMID 18199556, 16024644, 12471035, 24658140, 20029029, 25402006, 35512704, 12006493, 31980649, 16849543, 23956138, 24189400
4. ERBB2 (Receptor tyrosine-protein kinase erbB-2): listed by CellTalkDB, Cellinker (via LIANA), LRdb, OmniPath ligrecextra; PMID 32196115, 22315411, 18655187, 15632176, 11071886, 20159553, 24658140, 21503962, 20558745, 16144943, 23995768, 25036637, 12006493, 26804907, 22939624, 24189400, 17239458
5. ITGB3 (Integrin beta-3): listed by CellTalkDB, LRdb, OmniPath ligrecextra; PMID 32196115
6. LRP1 (Prolow-density lipoprotein receptor-related protein 1): listed by CellTalkDB, ConnectomeDB2025, OmniPath ligrecextra; PMID 31273033, 30061663, 11290339

Ligand: HSP90AA1
Protein name: Heat shock protein HSP 90-alpha